Pathway figure: Terpenoid biosynthetic pathway in bryophytes
Paper: Bryo-Activities: A Review on How Bryophytes Are Contributing to the Arsenal of Natural Bioactive Compounds against Fungi. Mauro Commisso, et al. Plants (Basel). 2021 Feb;10(2):203. PMC7911284, F1

Caption: Terpenoid biosynthetic pathway in bryophytes. Red, orange and cyan arrows indicate the metabolic fluxes observed in mosses, liverworts and hornworts, as suggested in various reports (see references in the main text). Arrow thickness represents the amount of carbon streams (resources) committed for the production of specific metabolites in a specific bryophyte division. The question marks next to the faint arrows state that no information is available about the production of squalene and triterpenoid in hornworts.
